Relations of Homo sapiens SPATA25 in Comparative Toxicogenomics Database, through Pathway Commons

SPATA25 is affected by 5-fluorouracil [PMID 15331170]; N(alpha)-methyl-L-tryptophan [PMID 31054353]; aflatoxin B1 [PMID 21641981]; benzo[a]pyrene [PMID 27901495, 32234424]; benzo[e]pyrene [PMID 30157460]; cisplatin [PMID 27392435]; decabromodiphenyl ether [PMID 24834073]; kojic acid [PMID 16595896]; methapyrilene [PMID 30157460]; triclosan [PMID 30510588]; urethane [PMID 28818685].